Relations of Homo sapiens ETAA1 in PhosphoSitePlus, through Pathway Commons

ETAA1 has its phosphorylation controlled by CDK2 [PMID 31615875].